Reaction: cyanide + H(+) + heptanal = (S)-2-Hydroxyoctanenitrile
Mass and charge balanced.
Compounds:
- cyanide (MNXM1107738; chebi:17514), CN, charge -1, SMILES [C-]#N
- H(+) (MNXM1; mnx:PROTON), H, charge 1, SMILES [H+]
- heptanal (MNXM8711; chebi:34787), C7H14O, charge 0, SMILES CCCCCCC=O
- (S)-2-Hydroxyoctanenitrile (MNXM1133022; sabiorkM:31481), C8H15NO, charge 0, SMILES CCCCCC[C@H](O)C#N

The same reaction in each source database:
- SABIO-RK: Cyanide + Heptanal = (S)-2-Hydroxyoctanenitrile

Names: (S)-hydroxynitrile lyase
EC numbers: 4.1.2.47 ((S)-hydroxynitrile lyase)
Source identifiers: SABIO-RK 15367
MetaNetX MNXR194827
